CD84 (Homo sapiens): relations recorded in Comparative Toxicogenomics Database

CD84 is affected by Arsenic Trioxide [PMID 24356939]; Mercury [PMID 16823088]; aflatoxin B1 [PMID 27153756]; all-trans-retinoic acid [PMID 33167477]; amphotericin B [PMID 28534445]; benzo[a]pyrene [PMID 27901495]; cyclophosphamide [PMID 24356939]; diazinon [PMID 24356939]; disodium selenite [PMID 18175754]; hexachlorocyclohexane [PMID 24356939]; nickel atom [PMID 24768652, 25583101]; ozone [PMID 35430440]; pioglitazone [PMID 30031879]; prednisolone [PMID 24356939]; sirolimus [PMID 24356939]; sulforaphane [PMID 26833863, 31838189].